MNXR95847: Xenobiotic transport

Reaction: antipyrine [side 1] = antipyrine [side 2]
Mass and charge balanced. Transport between compartments.

The same reaction in each source database:
- BiGG ANTIPYRENEte (Xenobiotic transport): Antipyrene c [cytosol] = Antipyrene c [extracellular]
- BiGG EX_antipyrene_e (Antipyrene exchange): Antipyrene c [model boundary] = Antipyrene c [extracellular]
- VMH ANTIPYRENEte: antipyrine [extracellular] => antipyrine [cytosol]
